*Histidine Metabolism in Trypanosoma cruzi Dm28c
Subsystem of iIS312_Amastigote, a genome-scale metabolic model of Trypanosoma cruzi Dm28c. It holds 1 reaction and 1 gene.

1. Histidyl-tRNA synthetase (HISTRS), EC 6.1.1.21
   ATP C10H12N5O13P3 + L-Histidine + TRNA(His) -> AMP C10H12N5O7P + L-Histidyl-tRNA(His) + Diphosphate  (cytosol)
   Genes: TCDM_08465
   KEGG R03655; MetaNetX MNXR100643